eaf2 (ZFIN:ZDB-GENE-040625-179)
GO-CAM causal activity model. Organism: Danio rerio.

Annotated activities:
- eaf2 has armadillo repeat domain binding [PMID 23364330]
- eaf2 has beta-catenin binding; input ctnnb2 [PMID 23364330]
- eaf2 has beta-catenin binding; input ctnnb1 [PMID 23364330]
- eaf2 acts causally upstream of or within heart development [PMID 19380582]
- eaf2 acts causally upstream of or within cell migration involved in gastrulation [PMID 19380582]
- eaf2 acts causally upstream of or within pancreas development [PMID 19380582]
- eaf2 acts causally upstream of or within regulation of Wnt signaling pathway [PMID 19380582]
- eaf2 acts causally upstream of or within convergent extension involved in organogenesis [PMID 19380582]
- eaf2 acts causally upstream of or within convergent extension involved in axis elongation [PMID 19380582]
- eaf2 acts causally upstream of or within muscle cell migration [PMID 19380582]
- eaf2 has protein binding; input smad3a [PMID 28887217]
- eaf2 has protein binding; input jun [PMID 23364330]
- eaf2 has protein binding; input tp53 [PMID 28887217]
- eaf2 has protein binding; input smad2 [PMID 28887217]
- eaf2 has protein binding; input foxh1 [PMID 28887217]
- eaf2 has protein binding; input smad4a [PMID 28887217]